# tor
Organism: Drosophila melanogaster
Protein name: Tyrosine-protein kinase receptor torso

Ligands in cell-cell communication lists:
- trk (Protein trunk): listed by FlyPhoneDB, FlyPhoneDB2; Torso signaling pathway; high rank; annotation
- Adgf-A2: listed by FlyPhoneDB2; other; low rank; prediction
- BthD (Selenoprotein BthD): listed by FlyPhoneDB2; other; low rank; prediction